[FeO(OH)] monomer (cpd32373) in ModelSEED biochemistry

formula FeO2, charge -1, mass 88.854

Synonyms: iron(III) oxide-hydroxide; oxido(oxo)iron

MetaCyc CPD-16500; ChEBI 78619

Consumed in:
- H2O2 + 6 H+ + 2 [FeO(OH)] monomer => 4 H2O + O2 + 2 Fe+2 (rxn41362)
- 12 H+ + 4 [FeO(OH)] monomer => 6 H2O + O2 + 4 Fe+2 (rxn46080, EC 1.16.3.2)
- 6 H+ + 2 [FeO(OH)] monomer => 2 H2O + H2O2 + 2 Fe+2 (rxn46678)